probable outer membrane protein precursor (PA1875); also called opmL

Organism: Pseudomonas aeruginosa PAO1
Location: Outer Membrane
General function: transport
Specific function: transporter activity

Gene Ontology
Function: transporter activity
Process: transport